MNXR194923: glycerone kinase

Reaction: glyceraldehyde 3-phosphate + ADP = H(+) + ATP + glyceraldehyde
Mass and charge balanced.
Compounds:
- glyceraldehyde 3-phosphate (MNXM1372044; chebi:17138), C3H7O6P, charge 0, SMILES O=CC(O)COP(=O)(O)O
- ADP (MNXM40333; chebi:456216), C10H12N5O10P2, charge -3, SMILES NC1=NC=NC2=C1N=CN2[C@@H]1O[C@H](COP(=O)([O-])OP(=O)([O-])[O-])[C@@H](O)[C@H]1O
- H(+) (MNXM1; mnx:PROTON), H, charge 1, SMILES [H+]
- ATP (MNXM3; chebi:30616), C10H12N5O13P3, charge -4, SMILES NC1=NC=NC2=C1N=CN2[C@@H]1O[C@H](COP(=O)([O-])OP(=O)([O-])OP(=O)([O-])[O-])[C@@H](O)[C@H]1O
- glyceraldehyde (MNXM8672; chebi:5445), C3H6O3, charge 0, SMILES O=CC(O)CO
EC numbers: 2.7.1.29 (glycerone kinase)

The same reaction in each source database:
- SABIO-RK 15484: ATP + Glyceraldehyde = ADP + Glyceraldehyde 3-phosphate
